N-acyl-D-aspartate amidohydrolase
KEGG reaction R02182

Equation
N-Acyl-D-aspartate + H2O <=> Carboxylate + D-Aspartate

Compounds
  H2O (C00001, H2O)
  Carboxylate (C00060, CO2R)
  D-Aspartate (C00402, C4H7NO4)
  N-Acyl-D-aspartate (C06380, C5H6NO5R)

Substrate-product pairs
  D-Aspartate / N-Acyl-D-aspartate (RC00064)
  Carboxylate / N-Acyl-D-aspartate (RC00328)

Enzymes
  N-acyl-D-aspartate deacylase (EC 3.5.1.83)

Cross-references
  RHEA: 18288
